tetrahydromethanopterin S-methyltransferase subunit F
KEGG ortholog K00582
Symbol: mtrF
EC: 7.2.1.4

## Reactions catalysed
* 5-Methyl-5,6,7,8-tetrahydromethanopterin + Coenzyme M + 2 Sodium cation(side 1) <=> 5,6,7,8-Tetrahydromethanopterin + 2-(Methylthio)ethanesulfonate + 2 Sodium cation(side 2) (R04347)
* 5-Methyl-H4SPT + Coenzyme M + 2 Sodium cation(side 1) <=> Tetrahydrosarcinapterin + 2-(Methylthio)ethanesulfonate + 2 Sodium cation(side 2) (R12291)

## Pathways
* Methane metabolism (map00680)
* Metabolic pathways (map01100)
* Microbial metabolism in diverse environments (map01120)
* Carbon metabolism (map01200)

## Modules
* Methanogenesis, acetate => methane (M00357)
* Methanogenesis, CO2 => methane (M00567)

## Functional classification
* Enzymes > 7. Translocases > 7.2  Catalysing the translocation of inorganic cations > 7.2.1  Linked to oxidoreductase reactions > 7.2.1.4  tetrahydromethanopterin S-methyltransferase

## Cross-references
* COG: COG4218
* GO: 0030269

## References
* Hippler B and Thauer RK. The energy conserving methyltetrahydromethanopterin:coenzyme M methyltransferase complex from methanogenic archaea: function of the subunit MtrH. FEBS Lett 449:165-8 (1999) doi:10.1016/s0014-5793(99)00429-9
* Welander PV and Metcalf WW. Loss of the mtr operon in Methanosarcina blocks growth on methanol, but not methanogenesis, and reveals an unknown methanogenic pathway. Proc Natl Acad Sci U S A 102:10664-9 (2005) doi:10.1073/pnas.0502623102
